FAM133A: innate immunity interactions
Curated in InnateDB. Organism: Homo sapiens.

- TRIM23 interacts with FAM133A (physical association). two hybrid, PMID 25416956